chloromuconate cycloisomerase
Rhea reaction RHEA:11032

Enzyme classification: EC 5.5.1.7, chloromuconate cycloisomerase
Equation: 2-[(2R)-2-chloro-2,5-dihydro-5-oxofuryl]acetate = 3-chloro-cis,cis-muconate + H(+)
Participants:
- 2-[(2R)-2-chloro-2,5-dihydro-5-oxofuryl]acetate [(R)-(2-chloro-5-oxo-2,5-dihydro-2-furyl)acetate]: CHEBI:85538; formula C6H4ClO4, charge -1; SMILES O=C([O-])C[C@@]1(Cl)C=CC(=O)O1
- 3-chloro-cis,cis-muconate [3-chloro-cis,cis-muconate(2−)]: CHEBI:17589; formula C6H3ClO4, charge -2; SMILES O=C([O-])/C=C\C(Cl)=C/C(=O)[O-]
- H(+) [hydron]: CHEBI:15378; formula H, charge 1; SMILES [H+]
Reaction SMILES (left to right): O=C([O-])C[C@@]1(Cl)C=CC(=O)O1>>O=C([O-])/C=C\C(Cl)=C/C(=O)[O-].[H+]
Status: approved, chemically balanced.
Gene Ontology function: GO:0018850 chloromuconate cycloisomerase activity
Cross-references: KEGG R04259; MetaCyc RXN-9892

Enzymes curated in Swiss-Prot (6 proteins, 5 organisms):
- Cupriavidus necator (Alcaligenes eutrophus) (Ralstonia eutropha): cbnB, Chloromuconate cycloisomerase CbnB (P83763; curator inference)
- Cupriavidus pinatubonensis (strain JMP 134 / LMG 1197) (Cupriavidus necator (strain JMP 134)): tfdDI, Chloromuconate cycloisomerase (P05404); tfdDII, Chloromuconate cycloisomerase (P42428)
- Delftia acidovorans (Pseudomonas acidovorans) (Comamonas acidovorans): tfdD, Chloromuconate cycloisomerase (Q9RNZ9)
- Pseudomonas putida (Arthrobacter siderocapsulatus): clcB, Chloromuconate cycloisomerase (P11452)
- Pseudomonas sp. (strain P51): tcbD, Chloromuconate cycloisomerase (P27099)

Literature: PMID:15299651, PMID:8110801, PMID:7305906, PMID:12930985, PMID:15299479, PMID:11443090
